Proposed metabolic pathway of resveratrol
Resveratrol: A Natural Compound with Pharmacological Potential in Neurodegenerative Diseases. Héctor I. Rocha‐González, et al. CNS Neurosci Ther. 2008 Fall;14(3):234-247. PMC6494027, F2

Proposed metabolic pathway of resveratrol. Metabolites were identified in rat or human urine and in human liver microsomes. The asterisk indicates the metabolites identified as cis‐ and trans‐isomers but were excluded for image clarity. Cis‐isomers are glucuronidated and sulfated faster than trans‐isomers. Data obtained by Piver et al. [], Wang et al. [], and Urpi‐Sarda et al. [].
